TCF20
Organism: Homo sapiens
Identifier: Q9UGU0
Protein name: Transcription factor 20

Regulation collected from pathway and interaction resources:
1. ATM (Serine-protein kinase ATM) acts on TCF20 [SPIKE; PMID 17525332]
2. AR (Androgen receptor) regulates transcription of TCF20 [HTRIdb; PMID 20610535]
3. FOXP3 (Forkhead box protein P3) regulates transcription of TCF20 [HTRIdb; PMID 20554955]
4. Binding partners, no direction known: H2BC21 [BioGRID, HINT; PMID 22081970, 35271311]; MAPK14 [SPIKE; PMID 20936779]; RNF4 [HPRD, Lit-BM-17; PMID 10849425]

Intercellular roles and location: intracellular